A lipid-related gene of Danio rerio (LIPID MAPS Proteome Database).

EC Number: 2.7.1.67
Catalytic Activity: ATP + 1-phosphatidyl-1D-myo-inositol = ADP + 1-phosphatidyl-1D-myo-inositol 4-phosphate.
Function: Phosphorylates phosphatidylinositol (PI) in the first committed step in the production of the second messenger inositol- 1,4,5,-trisphosphate (PIP). {ECO:0000250}.
Similarity: Belongs to the PI3/PI4-kinase family. Type III PI4K subfamily. {ECO:0000305}.
Similarity: Contains 1 PI3K/PI4K domain. {ECO:0000255 PROSITE- ProRule:PRU00269}.
Similarity: Contains 1 PIK helical domain. {ECO:0000255 PROSITE- ProRule:PRU00878}.
Subcellular Location: Endomembrane system {ECO:0000250}. Mitochondrion outer membrane {ECO:0000250}; Peripheral membrane protein {ECO:0000250}. Rough endoplasmic reticulum membrane {ECO:0000250}; Peripheral membrane protein {ECO:0000250}.
KEGG pathways: Inositol phosphate metabolism; Metabolic pathways
Reactome pathways: Synthesis of PIPs at the Golgi membrane
GO function: 1-phosphatidylinositol 4-kinase activity (IEA); ATP binding (IEA)
GO process: phosphatidylinositol biosynthetic process (IEA); phosphatidylinositol-mediated signaling (IEA)
GO component: endoplasmic reticulum (IEA); mitochondrial outer membrane (IEA)
Domains: Phosphatidylinositol 3-/4-kinase, catalytic domain; Phosphatidylinositol 3/4-kinase, conserved site; Phosphatidylinositol 4-kinase; Phosphatidylinositol Kinase; Phosphoinositide 3-kinase, accessory (PIK) domain; Protein kinase-like domain

Together, these records describe pi4kb, phosphatidylinositol 4-kinase, catalytic, beta (Danio rerio).